MNXR108366: 11beta,21-dihydroxy-3,20-oxo-5beta-pregnan-18-al:(acceptor) delta4-oxidoreductase

Reaction: Reduced acceptor + aldosterone = 5beta-dihydroaldosterone + Acceptor
Not balanced or not checked.
Compounds:
- Reduced acceptor (MNXM1102419; keggC:C00030)
- aldosterone (MNXM728835; chebi:27584), C21H28O5, charge 0, SMILES C[C@]12CCC(=O)C=C1CC[C@@H]1[C@@H]2[C@@H](O)C[C@]2(C=O)[C@@H](C(=O)CO)CC[C@@H]12
- 5beta-dihydroaldosterone (MNXM1108061; chebi:86389), C21H30O5, charge 0, SMILES C[C@]12CCC(=O)C[C@H]1CC[C@@H]1[C@@H]2[C@@H](O)C[C@]2(C=O)[C@@H](C(=O)CO)CC[C@@H]12
- Acceptor (MNXM8975; keggC:C00028)

The same reaction in each source database:
- KEGG R03714 (11beta,21-dihydroxy-3,20-oxo-5beta-pregnan-18-al:(acceptor) delta4-oxidoreductase): 11beta,21-Dihydroxy-3,20-oxo-5beta-pregnan-18-al + Acceptor <=> Aldosterone + Reduced acceptor
